Kinetic measurements of one enzymatic reaction
Bacillus subtilis: endo-1,4-beta-xylanase (EC 3.2.1.8), xynA (P18429). Source: Identification of glutamic acid 78 as the active site nucleophile in Bacillus subtilis xylanase using electrospray tandem mass spectrometry (PMID 7911679).
  forward direction; inhibited by 2',4'-Dinitrophenyl-2-deoxy-2-fluoro-beta-D-xylobioside; rate law Inhibition; pH 6, 40 °C; concentration(unknown compound) 0.71 mg/ml, Ki(2',4'-Dinitrophenyl-2-deoxy-2-fluoro-beta-D-xylobioside) 0.0064 ± 0.0021 M, concentration(2',4'-Dinitrophenyl-2-deoxy-2-fluoro-beta-D-xylobioside) 0.00042 to 0.00169 M, kcat/Km(2',4'-Dinitrophenyl-2-deoxy-2-fluoro-beta-D-xylobioside) 5.667 M^-1 s^-1, concentration(4-Nitrophenyl-beta-D-xylobioside) 0.0024 M, kinact 0.03667 ± 0.01 s^-1
  forward direction; inhibited by Benzyl thio-beta-D-xylobioside, 2',4'-Dinitrophenyl-2-deoxy-2-fluoro-beta-D-xylobioside; rate law Inhibition; pH 6, 40 °C; concentration(2',4'-Dinitrophenyl-2-deoxy-2-fluoro-beta-D-xylobioside) 0.00042 M, rate const. 0.001 s^-1, concentration(Benzyl thio-beta-D-xylobioside) 0.026 M, Ki(Benzyl thio-beta-D-xylobioside) 0.026 M
  forward direction; inhibited by 2',4'-Dinitrophenyl-2-deoxy-2-fluoro-beta-D-xylobioside
  forward direction; inhibited by Benzyl thio-beta-D-xylobioside, 2',4'-Dinitrophenyl-2-deoxy-2-fluoro-beta-D-xylobioside; pH 6, 40 °C; concentration(2',4'-Dinitrophenyl-2-deoxy-2-fluoro-beta-D-xylobioside) 0.00042 M, Km(Benzyl thio-beta-D-xylobioside) 0.046 M, concentration(Benzyl thio-beta-D-xylobioside) 0 to 0.181 M, rate const. 0.0005 s^-1
Cellvibrio japonicus: endo-1,4-beta-xylanase (EC 3.2.1.8), xyn11A (Q59674). Source: Substrate specificity in glycoside hydrolase family 10. Tyrosine 87 and leucine 314 play a pivotal role in discriminating between glucose and xylose binding in the proximal active site of Pseudomonas cellulosa xylanase 10A (PMID 10767281).
  forward direction; recombinant; pH 7.2, 37 °C; kcat/Km(4-Nitrophenyl-beta-D-xylobioside) 1.486e+05 M^-1 s^-1, kcat 78.75 ± 7.75 s^-1, Km(4-Nitrophenyl-beta-D-xylobioside) 0.00053 ± 4.5e-05 M
  forward direction

Reaction: H2O + 4-Nitrophenyl-beta-D-xylobioside <-> beta-D-Xylose + p-Nitrophenol (SABIO-RK)